Mechanical activation of the rotaxanes investigated
Force‐Induced Ring Flipping in a Threaded Pillar[5]Arene. Lei Chen, et al. Angew Chem Int Ed Engl. 2025 Aug 26;64(41). PMC12501734, F2

Mechanical activation of the rotaxanes investigated. a) Mechanical activation of rotaxane 1cis ‐OMe leads to 1flip ‐OMe by hydroquinone flipping. Both isomers can experience scission by unstoppering. Only the latter pathway is observed in the trans isomer 1trans ‐OMe , and in 1cis ‐OEt , which bears a macrocycle with larger substituents. b) Mechanophore 2cis can also experience both flipping and unstoppering but flipping is suppressed in 3cis due to its bulkier axle. Scissile bonds are shown in red
